Organism: Escherichia coli
Category: Metabolite Pathway / Metabolic

## Description
Fructosamines are compounds that result from glycation reactions between a sugar and a primary amine, followed by isomerization via the Amadori rearrangement. In fructoselysine degradation, fructoselysine firstly converts to 1-[(5-Amino-5-carboxypentyl)amino]-1-deoxyfructose by protein frlC, and then 1-[(5-Amino-5-carboxypentyl)amino]-1-deoxyfructose is transformed to fructoselysine-6-phosphate by fructoselysine kinase which is powered by ATP. Fructoselysine-6-phosphate finally degrades to β-D-Glucose 6-phosphate and L-lysine by fructoselysine 6-phosphate deglycase.

## Proteins
Protein frlC (frlC, P45541); Fructoselysine 6-phosphate deglycase (frlB, P0AC00); Fructoselysine kinase (frlD, P45543)

## Metabolites
1-[(5-Amino-5-carboxypentyl)amino]-1-deoxyfructose; Adenosine diphosphate; Adenosine triphosphate; Fructoselysine; Fructoselysine-6-phosphate; Hydrogen Ion; L-Lysine; Water; β-D-Glucose 6-phosphate

## Steps
1. Fructoselysine <=> 1-[(5-Amino-5-carboxypentyl)amino]-1-deoxyfructose; catalysed by fructoselysine 3-epimerase (frlC)
2. 1-[(5-Amino-5-carboxypentyl)amino]-1-deoxyfructose + Adenosine triphosphate => Fructoselysine-6-phosphate + Adenosine diphosphate + Hydrogen Ion; catalysed by Fructoselysine kinase (frlD); EC 2.7.1.-
3. Fructoselysine-6-phosphate + Water <=> β-D-Glucose 6-phosphate + L-Lysine; catalysed by fructoselysine 6-phosphate deglycase (frlB); EC 3.5.-.-

## References
PMID 12147680, PMID 9278503, PMID 16397293, PMID 16738553

Pathway: Fructoselysine and Psicoselysine Degradation (SMP0002063, PW002049)